Organism: Bacillus subtilis 168
Source: SubtiWiki

Genes in order:
1. cshB (BSU_25140): DEAD-box RNA helicase
2. nfo (BSU_25130): type IV apurinic/apyrimidinic endonuclease

Operon: cshB-nfo operon
